RNF11 (Homo sapiens): relations recorded in PhosphoSitePlus

RNF11 has its phosphorylation controlled by AKT1 [PMID 16123141].